Protein: Smtnl1 (smoothelin-like 1)
Species: Mus musculus
Database: PhosphoSitePlus regulatory sites
UniProt: Q99LM3

Modified sites with a known effect (1):
- S301 phosphorylation: RAPERRVsAPSRPRG | function: molecular association, regulation; activity, inhibited | protein binding: TPM1 (induced); Calmodulin (disrupted) | PMID 18310078; 28320308
